3-oxo-5,6-dehydrosuberyl-CoA semialdehyde:NADP+ oxidoreductase
KEGG reaction R09820

[Equation]
3-Oxo-5,6-dehydrosuberyl-CoA semialdehyde + NADP+ + H2O <=> 3-Oxo-5,6-dehydrosuberyl-CoA + NADPH + H+

[Compounds]
H2O (C00001, H2O)
NADPH (C00005, C21H30N7O17P3)
NADP+ (C00006, C21H29N7O17P3)
H+ (C00080, H)
3-Oxo-5,6-dehydrosuberyl-CoA (C19945, C29H44N7O20P3S)
3-Oxo-5,6-dehydrosuberyl-CoA semialdehyde (C19946, C29H44N7O19P3S)

[Substrate-product pairs]
NADPH / NADP+ (RC00001)
3-Oxo-5,6-dehydrosuberyl-CoA / 3-Oxo-5,6-dehydrosuberyl-CoA semialdehyde (RC00080)

[Pathways]
Phenylalanine metabolism (map00360)
Metabolic pathways (map01100)
Microbial metabolism in diverse environments (map01120)

[Modules]
Phenylacetate degradation, phenylaxetate => acetyl-CoA/succinyl-CoA (M00878)

[Enzymes]
1.17.1.8 4-hydroxy-tetrahydrodipicolinate reductase (EC 1.2.1.91)

[Orthologs]
oxepin-CoA hydrolase / 3-oxo-5,6-dehydrosuberyl-CoA semialdehyde dehydrogenase (paaZ, K02618): E. coli paaZ
